Organism: Neisseria gonorrhoeae (strain ATCC 700825 / FA 1090)

Member: Formate--tetrahydrofolate ligase, gene fhs (NGO_0062), UniProt Q5FAG1, EC 6.3.4.3
  (6S)-5,6,7,8-tetrahydrofolate + formate + ATP = (6R)-10-formyltetrahydrofolate + ADP + phosphate [RHEA:20221]
  Evidence for the pathway: by sequence model
Member: Bifunctional protein FolD, gene folD (NGO_1999), UniProt Q5F5D0, EC 1.5.1.5, 3.5.4.9
  (6R)-5,10-methylene-5,6,7,8-tetrahydrofolate + NADP(+) = (6R)-5,10-methenyltetrahydrofolate + NADPH [RHEA:22812]
  (6R)-5,10-methenyltetrahydrofolate + H2O = (6R)-10-formyltetrahydrofolate + H(+) [RHEA:23700]
  Evidence for the pathway: by sequence model
Member: Serine hydroxymethyltransferase, gene glyA (NGO_0866), UniProt Q5F8C0, EC 2.1.2.1
  (6R)-5,10-methylene-5,6,7,8-tetrahydrofolate + glycine + H2O = (6S)-5,6,7,8-tetrahydrofolate + L-serine [RHEA:15481]
  Cofactors: pyridoxal 5'-phosphate
  Location: Cytoplasm
  Evidence for the pathway: by sequence model

Pathway: tetrahydrofolate interconversion (one-carbon metabolism) in Neisseria gonorrhoeae (strain ATCC 700825 / FA 1090).
